MNXR167507: reaction in the MetaNetX namespace

Reaction: 1,2-di-(9Z-octadecenoyl)-sn-glycero-3-phosphocholine (MNXM1364449) + 1-O-hexadecyl-2-acetyl-sn-glycerol (MNXM145538) = (9Z-octadecenoyl)-sn-glycero-3-phosphocholine (MNXM145537) + 1-O-hexadecyl-2-acetyl-3-(9Z)-octadecenoyl-sn-glycerol (MNXM146049)
Not balanced or not checked.
Compounds:
- 1,2-di-(9Z-octadecenoyl)-sn-glycero-3-phosphocholine (MNXM1364449; chebi:74669), C44H84NO8P, charge 0, SMILES CCCCCCCC/C=C\CCCCCCCC(=O)OC[C@H](COP(=O)([O-])OCC[N+](C)(C)C)OC(=O)CCCCCCC/C=C\CCCCCCCC
- 1-O-hexadecyl-2-acetyl-sn-glycerol (MNXM145538; chebi:75936), C21H42O4, charge 0, SMILES CCCCCCCCCCCCCCCCOC[C@H](CO)OC(C)=O
- (9Z-octadecenoyl)-sn-glycero-3-phosphocholine (MNXM145537; chebi:76083), C8H18NO6P*2, charge 0, SMILES [*]OC[C@H](COP(=O)([O-])OCC[N+](C)(C)C)O[*]
- 1-O-hexadecyl-2-acetyl-3-(9Z)-octadecenoyl-sn-glycerol (MNXM146049; chebi:76055), C39H74O5, charge 0, SMILES CCCCCCCC/C=C\CCCCCCCC(=O)OC[C@@H](COCCCCCCCCCCCCCCCC)OC(C)=O

The same reaction in each source database:
- Rhea 38707: 1-O-hexadecyl-2-acetyl-sn-glycerol + 1,2-di-(9Z-octadecenoyl)-sn-glycero-3-phosphocholine = 1-O-hexadecyl-2-acetyl-3-(9Z)-octadecenoyl-sn-glycerol + (9Z-octadecenoyl)-sn-glycero-3-phosphocholine
